Organism: Pseudomonas aeruginosa PAO1
Source: PAMDB

## Proteins
Bifunctional adenosylcobalamin biosynthesis protein cobU (cobU, PA1279); cobinamide kinase (cobP, PA1278)

## Metabolites
Hydrogen ion; ATP; ADP; GTP; Water; phosphate; diphosphate; nicotinate; 5,6-dimethylbenzimidazole; Triphosphate; GMP; α-ribazole 5'-phosphate; β-nicotinate D-ribonucleotide; cobinamide; adenosylcobinamide; coenzyme B12; adenosyl-cobinamide phosphate; adenosylcobalamin 5'-phosphate; adenosylcobinamide-GDP

Pathway: adenosylcobalamin salvage from cobinamide I (COBALSYN-PWY)